Organism: Mus musculus
Source: TRRUST v2
Content: regulatory links found by sentence-based text mining and checked by hand

Activated targets (2):
- Nfkb1 (nuclear factor of kappa light polypeptide gene enhancer in B cells 1, p105): PMID 25348805
- E4f1 (E4F transcription factor 1): PMID 21088222

Repressed targets (4):
- Cdkn1a (cyclin dependent kinase inhibitor 1A): PMID 19270157, 18371338
- Cdkn2d (cyclin dependent kinase inhibitor 2D): PMID 19270157
- Hmga2 (high mobility group AT-hook 2): PMID 22351929
- Ikzf1 (IKAROS family zinc finger 1): PMID 22185780

Targets reported both ways (2):
- Nanog (Nanog homeobox): PMID 25348805
- Cdkn2a (cyclin dependent kinase inhibitor 2A): PMID 20808772, 19270157, 15964995

Targets, direction not stated (4):
- Pten (phosphatase and tensin homolog): PMID 22614013
- Dkk1 (dickkopf WNT signaling pathway inhibitor 1): PMID 19351856
- Pmaip1 (phorbol-12-myristate-13-acetate-induced protein 1): PMID 18411339
- Cdk1 (cyclin dependent kinase 1): PMID 24392139

Transcription factor: Bmi1 (Bmi1 proto-oncogene, polycomb ring finger)
